Plasminogen Activator Inhibitor-1: The Double Edged Sword in Apoptosis
Plasminogen Activator Inhibitor-1: The Double Edged Sword in Apoptosis. Rashna D. Balsara, et al. Thromb Haemost. ;100(6):1029-1036. PMC3674867, F1

The exact mechanism of PAI-1-regulated apoptosis is not clear and several different scenarios are possible. The uPA/uPAR/PAI-1 complex (1) in the presence of LRP is endocytosed (2). Intracellular PAI-1 can complex with caspase-3 leading to its inactivation promoting an anti-apoptotic effect (3), while uPAR and LRP are recycled to the cell surface (4). Alternatively, PAI-1 due to its interaction with LRP can transduce signaling intermediates inhibiting apoptosis (5a) by an unknown mechanism or promote survival by up-regulation of the c-jun/ERK pathway and anti-apoptotic proteins Bcl-2, Bcl-XL(5b). In a PAI-1 deficient state (6) there is sustained Akt activation resulting in increased levels of phosphorylated caspase-9 and increased levels of pro- or inactive caspase-3 promoting an anti-apoptotic state (7). Alternatively, PAI-1 can bind to vitronectin (8) competing with EC integrins and preventing binding of the cell to the matrix causing anoikis.

Possible Homo sapiens genes, matched automatically to the figure's text: VTN, BAX, AN
